One subsystem of Oliveira2022 - GSM Model of the Xylella fastidiosa’s_iMS508 (BioModels MODEL2205020002), a genome-scale metabolic model of Xylella fastidiosa: 8 reactions and 8 genes.

1. 3-Hydroxypropionyl-CoA<=>Propenoyl-CoA+H2O, EC 4.2.1.116, 4.2.1.17
   3-Hydroxypropionyl-CoA <-> Propenoyl-CoA + H2O  (cytoplasmic)
   Genes: B9J09_RS09120

2. Propanoyl-CoA+NADP+<=>Propenoyl-CoA+NADPH+H+, EC 1.3.1.84
   Propanoyl-CoA + NADP+ <-> NADPH + Propenoyl-CoA + H+  (cytoplasmic)
   Genes: B9J09_RS01965

3. (2S,3R)-3-Hydroxybutane-1,2,3-tricarboxylate<=>(Z)-But-2-ene-1,2,3-tricarboxylate+H2O, EC 4.2.1.99
   (2S,3R)-3-Hydroxybutane-1,2,3-tricarboxylate <-> (Z)-But-2-ene-1,2,3-tricarboxylate + H2O  (cytoplasmic)
   Genes: B9J09_RS01305

4. ATP+Propanoate<=>Diphosphate+Propionyladenylate, EC 6.2.1.1, 6.2.1.17
   Propanoate + ATP <-> Diphosphate + Propionyladenylate  (cytoplasmic)
   Genes: B9J09_RS03670

5. Propionyladenylate+CoA=>AMP+Propanoyl-CoA, EC 6.2.1.1, 6.2.1.17
   CoA + Propionyladenylate -> Propanoyl-CoA + AMP  (cytoplasmic)
   Genes: B9J09_RS03670

6. ATP+Acetyl-CoA+HCO3-+H+=>ADP+Orthophosphate+Malonyl-CoA, EC 6.4.1.2
   ATP + HCO3- + H+ + Acetyl-CoA -> ADP + Orthophosphate + Malonyl-CoA  (cytoplasmic)
   Genes: B9J09_RS00210

7. (2S,3R)-3-Hydroxybutane-1,2,3-tricarboxylate<=>Pyruvate+Succinate, EC 4.1.3.30
   (2S,3R)-3-Hydroxybutane-1,2,3-tricarboxylate <-> Succinate + Pyruvate  (cytoplasmic)
   Genes: prpB

8. ATP+Succinate+CoA<=>ADP+Orthophosphate+Succinyl-CoA, EC 6.2.1.5
   Succinate + CoA + ATP <-> Succinyl-CoA + ADP + Orthophosphate  (cytoplasmic)
   Genes: B9J09_RS10855 and sucD

Subsystem: Propanoate metabolism